Sphingolipids Are Required for Efficient Triacylglycerol Loss in Conjugated Linoleic Acid Treated Adipocytes
Sphingolipids Are Required for Efficient Triacylglycerol Loss in Conjugated Linoleic Acid Treated Adipocytes. Wei Wang, et al. PLoS One. 2015;10(4):e0119005. PMC4407960, F1

Entry into the pathway occurs by biosynthesis via serine palmitoyltransferase or dephosphorylation of sphingosine-1-phosphate by sphingosine-1-phosphate phosphatase. The enzyme targets of myriocin, fumonisin B1, and sphingosine kinase inhibitor SKI-II are also shown as are the targets of shRNA used in this study.
